GABA-ACP (cpd17991) in ModelSEED biochemistry

formula C4H8NORS, charge 0; SMILES *SC(=O)CCC[NH3+]

Synonyms: 4-Amino-butanoyl-BtrI-Acps; 4-Aminobutyryl-[acp]; 4-Aminobutyryl-[acyl carrier protein]; a 4-amino butanoyl-[BtrI L-glutamyl-carrier protein]; a 4-amino butanoyl-[BtrI acyl-carrier protein]; a 4-amino butanoyl-[acp]; a 4-amino butyryl-[BtrI acyl-carrier protein]; a 4-amino butyryl-[acp]

KEGG C18007; MetaCyc 4-Amino-butanoyl-BtrI-Acps

Formed in:
- gamma-L-Glutamyl-ACP <=> CO2 + GABA-ACP (rxn15861, EC 4.1.1.-, 4.1.1.95)
- L-Glutamyl-BtrI-Acyl-Carrier-Prtoeins <=> CO2 + GABA-ACP (rxn23474, EC 4.1.1.-, 4.1.1.95)
Consumed in:
- ATP + L-Glutamate + GABA-ACP <=> ADP + Phosphate + gamma-L-Glutamyl-4-aminobutyryl-ACP (rxn15860, EC 6.2.1.-)
- ATP + L-Glutamate + GABA-ACP <=> ADP + Phosphate + 4-gamma-glutamylamino-butanoyl-BtrI (rxn23475, EC 6.2.1.-, 6.2.1.39)